SLC22A7 inhibitor
KEGG drug group DG02883

[Class]
Transporter inhibitor

[Members]
D00097  Salicylic acid (JP19/USP)  <JP>
Ketoprofen
D00132  Ketoprofen (JP19/USP/INN)  <JP/US>
D08102  Ketoprofen lysine
D08103  Ketoprofen sodium
